Organism: Rickettsia felis (strain ATCC VR-1525 / URRWXCal2) (Rickettsia azadi)

Sub-pathway: L-threonine from L-aspartate
Step 1 of 5: Aspartokinase, gene lysC (RF_1200), UniProt Q4UK84, EC 2.7.2.4
  L-aspartate + ATP = 4-phospho-L-aspartate + ADP [RHEA:23776]
Step 2 of 5: Aspartate-semialdehyde dehydrogenase, gene asd (RF_0512), UniProt Q4UM57, EC 1.2.1.11
  L-aspartate 4-semialdehyde + phosphate + NADP(+) = 4-phospho-L-aspartate + NADPH + H(+) [RHEA:24284]
  Evidence for the pathway: by sequence model

Pathway: L-threonine biosynthesis (amino-acid biosynthesis) in Rickettsia felis (strain ATCC VR-1525 / URRWXCal2) (Rickettsia azadi).
